ModelSEED biochemistry: EC 3.1.26

39 reactions.

rxn17843 | RXN0-6381.c | mRNAs <=> 2 ssRNAs | EC 3.1.26.-, 3.1.27.6; MetaCyc 3.1.27.6-RXN, RXN0-6381; also called Enterobacter ribonuclease; not balanced as written (CPDFORMERROR)
rxn17844 | Enterobacter ribonuclease | mRNAs <=> 2 ssRNAs | EC 3.1.26.-, 3.1.27.6; MetaCyc 3.1.27.6-RXN, RXN0-6381; not balanced as written (CPDFORMERROR); obsolete duplicate of rxn17843
rxn43040 | unnamed reaction | H2O + mRNAs <=> 2 mRNA-Fragments | EC 3.1.26.-, 3.1.27.6; MetaCyc 3.1.27.6-RXN, RXN0-5509, RXN0-6381; not balanced as written (CPDFORMERROR)
rxn17825 | Physarum polycephalum ribonuclease | H2O + ssRNAs <=> Ribonucleoside-Monophosphates | EC 3.1.26.1; MetaCyc 3.1.26.1-RXN; not balanced as written (MI:C:-10/H:-15/O:-16/P:-3/R:-4|CI:2)
rxn26427 | RXN0-6528.c | YHAV-DEGRADATION-SUBSTRATE-MRNA <=> 2 ssRNAs | EC 3.1.26.1; MetaCyc RXN0-6528; not balanced as written (CPDFORMERROR)
rxn26428 | RXN0-6529.c | YHAV-DEGRADATION-SUBSTRATE-RRNA <=> 2 ssRNAs | EC 3.1.26.1; MetaCyc RXN0-6529; not balanced as written (CPDFORMERROR)
rxn43009 | unnamed reaction | H2O + YHAV-DEGRADATION-SUBSTRATE-RRNA <=> 2 rRNA-fragments | EC 3.1.26.1; MetaCyc RXN0-6529; not balanced as written (CPDFORMERROR)
rxn17830 | 2'-O-methyl RNase | H2O + 2-O-Methyl-RNAs <=> Nucleoside-Monophosphates | EC 3.1.26.2; MetaCyc 3.1.26.2-RXN; also called ribonuclease alpha; not balanced as written (CPDFORMERROR)
rxn17831 | ribonuclease 3 | RNASE-III-MRNA-PROCESSING-SUBSTRATE <=> RNASE-III-PROCESSING-PRODUCT-MRNA + 2 ssRNAs | EC 3.1.26.3; MetaCyc 3.1.26.3-RXN; also called RNase III; ribonuclease III; not balanced as written (CPDFORMERROR)
rxn17832 | ribonuclease 3 | RNASE-III-MRNA-PROCESSING-SUBSTRATE <=> RNASE-III-PROCESSING-PRODUCT-MRNA + 2 ssRNAs | EC 3.1.26.3; MetaCyc 3.1.26.3-RXN; also called RNase III; ribonuclease III; not balanced as written (CPDFORMERROR); obsolete duplicate of rxn17831
rxn45417 | unnamed reaction | 2 H2O + RNASE-III-MRNA-PROCESSING-SUBSTRATE <=> RNASE-III-PROCESSING-PRODUCT-MRNA + 2 mRNA-Fragments | EC 3.1.26.3; MetaCyc 3.1.26.3-RXN; not balanced as written (CPDFORMERROR)
rxn17833 | hybridase | H2O + RNA-DNA-hybrids <=> DNA-Holder + Nucleoside-Monophosphates | EC 3.1.26.4; MetaCyc 3.1.26.4-RXN; also called RNA*DNA hybrid ribonucleotidohydrolase; RNase H; calf thymus ribonuclease H; endoribonuclease H (calf thymus); not balanced as written (CPDFORMERROR)
rxn17834 | ribonuclease P | CPD0-2352 <=> CPD0-2353 + ssRNAs | EC 3.1.26.5; MetaCyc 3.1.26.5-RXN; also called RNase P; not balanced as written (CPDFORMERROR)
rxn17835 | ribonuclease P | CPD0-2352 <=> CPD0-2353 + ssRNAs | EC 3.1.26.5; MetaCyc 3.1.26.5-RXN; also called RNase P; not balanced as written (CPDFORMERROR); obsolete duplicate of rxn17834
rxn26402 | RXN0-6480.c | CPD0-2354 <=> ssRNAs + tRNAs | EC 3.1.26.5; MetaCyc RXN0-6480; not balanced as written (CPDFORMERROR)
rxn26403 | RXN0-6480.p | CPD0-2354 <=> ssRNAs + tRNAs | EC 3.1.26.5; MetaCyc RXN0-6480; not balanced as written (CPDFORMERROR); obsolete duplicate of rxn26402
rxn46933 | unnamed reaction | H2O + CPD0-2354 <=> tRNAs + tRNA-fragment | EC 3.1.26.5; MetaCyc RXN0-6480; not balanced as written (CPDFORMERROR)
rxn17836 | poly(A)-specific ribonuclease | H2O + Poly-A-Tails <=> Oligonucleotides | EC 3.1.26.6; MetaCyc 3.1.26.6-RXN, 3.1.26.9-RXN; also called endoribonuclease IV; ribonuclease IV; not balanced as written (MI:C:10/H:18/N:-10/O:15/P:3/R:8|CI:-3)
rxn17837 | ribonuclease P4 | tRNA-precursors <=> Ribonucleotides + tRNA-Holder | EC 3.1.26.7; MetaCyc 3.1.26.7-RXN; not balanced as written (MI:C:10/H:15/O:10/P:1/R:2|CI:-2)
rxn42068 | unnamed reaction | H2O + tRNA-precursors <=> All-tRNAs + Ribonucleotides | EC 3.1.26.7; MetaCyc 3.1.26.7-RXN; not balanced as written (CPDFORMERROR)
rxn17838 | RNase M5 | 2 H2O + 5S-RRNA-Precursors <=> Mature-5S-rRNAs + 2 Oligonucleotides | EC 3.1.26.8; MetaCyc 3.1.26.8-RXN; also called 5S ribosomal RNA maturation endonuclease; 5S ribosomal maturation nuclease; ribonuclease M5; not balanced as written (CPDFORMERROR)
rxn46904 | unnamed reaction | H2O + Poly-U-Tails <=> Oligonucleotides | EC 3.1.26.9; MetaCyc 3.1.26.9-RXN; not balanced as written (CPDFORMERROR)
rxn17826 | ribonuclease IX | mRNAs <=> mRNA-Fragments | EC 3.1.26.10; MetaCyc 3.1.26.10-RXN; also called poly(U)- and poly(C)-specific endoribonuclease; not balanced as written (CPDFORMERROR)
rxn48283 | unnamed reaction | H2O + mRNAs <=> mRNA-Fragments | EC 3.1.26.10; MetaCyc 3.1.26.10-RXN; not balanced as written (CPDFORMERROR)
rxn17827 | 3 tRNase | H2O + tRNA-precursors <=> SS-Oligoribonucleotides + mature-tRNA | EC 3.1.26.11; MetaCyc 3.1.26.11-RXN; also called 3' tRNase; RNase Z; tRNA 3 endonuclease; tRNase Z; not balanced as written (CPDFORMERROR)
rxn17828 | Rne protein | RNASE-E-DEGRADATION-SUBSTRATE-MRNA <=> ssRNAs | EC 3.1.26.12; MetaCyc 3.1.26.12-RXN; also called RNase E; endoribonuclease E; ribonuclease E; not balanced as written (CPDFORMERROR)
rxn17829 | Rne protein | RNASE-E-DEGRADATION-SUBSTRATE-MRNA <=> ssRNAs | EC 3.1.26.12; MetaCyc 3.1.26.12-RXN; also called RNase E; endoribonuclease E; ribonuclease E; not balanced as written (CPDFORMERROR); obsolete duplicate of rxn17828
rxn26399 | RXN0-6478.c | (nothing) <=> CPD0-2351 | EC 3.1.26.12; MetaCyc RXN0-6478; not balanced as written (CPDFORMERROR)
rxn26400 | RXN0-6478.p | (nothing) <=> CPD0-2351 | EC 3.1.26.12; MetaCyc RXN0-6478; not balanced as written (CPDFORMERROR); obsolete duplicate of rxn26399
rxn26408 | RXN0-6485.c | (nothing) <=> CPD0-2352 | EC 3.1.26.12; MetaCyc RXN0-6485; not balanced as written (CPDFORMERROR)
rxn26409 | RXN0-6485.p | (nothing) <=> CPD0-2352 | EC 3.1.26.12; MetaCyc RXN0-6485; not balanced as written (CPDFORMERROR); obsolete duplicate of rxn26408
rxn26416 | RXN0-6521.c | RNASE-E-MRNA-PROCESSING-SUBSTRATE <=> RNASE-E-PROCESSING-PRODUCT-MRNA + ssRNAs | EC 3.1.26.12; MetaCyc RXN0-6521; not balanced as written (CPDFORMERROR)
rxn26417 | RXN0-6521.p | RNASE-E-MRNA-PROCESSING-SUBSTRATE <=> RNASE-E-PROCESSING-PRODUCT-MRNA + ssRNAs | EC 3.1.26.12; MetaCyc RXN0-6521; not balanced as written (CPDFORMERROR); obsolete duplicate of rxn26416
rxn26418 | RXN0-6522.c | 9S-RRNA <=> 5S-rRNAs + 2 ssRNAs | EC 3.1.26.12; MetaCyc RXN0-6522; not balanced as written (CPDFORMERROR)
rxn26419 | RXN0-6522.p | 9S-RRNA <=> 5S-rRNAs + 2 ssRNAs | EC 3.1.26.12; MetaCyc RXN0-6522; not balanced as written (CPDFORMERROR); obsolete duplicate of rxn26418
rxn26420 | RXN0-6523.c | RNASE-G-DEGRADATION-SUBSTRATE-MRNA <=> 2 ssRNAs | EC 3.1.26.12; MetaCyc RXN0-6523; not balanced as written (CPDFORMERROR)
rxn40631 | unnamed reaction | H2O + RNASE-E-MRNA-PROCESSING-SUBSTRATE <=> RNASE-E-PROCESSING-PRODUCT-MRNA + mRNA-Fragments | EC 3.1.26.12; MetaCyc RXN0-6521; not balanced as written (CPDFORMERROR)
rxn21432 | HIV RNase H | RNA-DNA-hybrids <=> DNA-Holder + RNA-Holder | EC 3.1.26.13; MetaCyc RXN-11143; also called RT/RNase H; retroviral reverse transcriptase RNaseH; retroviral ribonuclease H; not balanced as written (CPDFORMERROR)
rxn46265 | unnamed reaction | H2O + RNA-DNA-hybrids <=> DNA-Holder + RNA-Holder | EC 3.1.26.13; MetaCyc RXN-11143; not balanced as written (CPDFORMERROR)